A human signalling or metabolic network element (an asterisk marks a variant)

## Definition
MRN == ATM == H2AX -> MRN+ATM+MDC1+H2AX == RNF8+HERC2+UBE2V2+UBE2N -> MRN+ATM+RNF8+MDC1+H2AX == L3MBTL2 == RNF168+UBE2V2+UBE2N+HERC2 == PIAS4

## Steps
1) MRN (MRE11+RAD50+NBN) forms a complex with ATM.
2) ATM forms a complex with H2AX.
3) H2AX leads to MRN+ATM+MDC1+H2AX (MRE11+RAD50+NBN+ATM+MDC1+H2AX).
4) MRN+ATM+MDC1+H2AX forms a complex with RNF8+HERC2+UBE2V2+UBE2N.
5) RNF8+HERC2+UBE2V2+UBE2N leads to MRN+ATM+RNF8+MDC1+H2AX (MRE11+RAD50+NBN+ATM+RNF8+MDC1+H2AX).
6) MRN+ATM+RNF8+MDC1+H2AX forms a complex with L3MBTL2.
7) L3MBTL2 forms a complex with RNF168+UBE2V2+UBE2N+HERC2.
8) RNF168+UBE2V2+UBE2N+HERC2 forms a complex with PIAS4.

## Genes
  MRE11; MRE11 homolog, double strand break repair nuclease (GeneID 4361)
  RAD50; RAD50 double strand break repair protein (GeneID 10111)
  NBN; nibrin (GeneID 4683)
  ATM; ATM serine/threonine kinase (GeneID 472)
  H2AX; H2A.X variant histone (GeneID 3014)
  MDC1; mediator of DNA damage checkpoint 1 (GeneID 9656)
  RNF8; ring finger protein 8 (GeneID 9025)
  HERC2; HECT and RLD domain containing E3 ubiquitin protein ligase 2 (GeneID 8924)
  UBE2V2; ubiquitin conjugating enzyme E2 V2 (GeneID 7336)
  UBE2N; ubiquitin conjugating enzyme E2 N (GeneID 7334)
  L3MBTL2; L3MBTL histone methyl-lysine binding protein 2 (GeneID 83746)
  RNF168; ring finger protein 168 (GeneID 165918)
  PIAS4; protein inhibitor of activated STAT 4 (GeneID 51588)

This network is Double-strand break signaling.
KEGG network element N01439, Homo sapiens
Type: Reference

## Network maps
  Double-strand break repair (nt06506)

## Pathways
  Homologous recombination (hsa03440)
  Non-homologous end-joining (hsa03450)

## References
  Mota MBS et al. DNA damage response and repair in perspective: Aedes aegypti, Drosophila melanogaster and Homo sapiens. Parasit Vectors 12:533 (2019) doi:10.1186/s13071-019-3792-1
  Kelliher J et al. New answers to the old RIDDLE: RNF168 and the DNA damage response pathway. FEBS J 289:2467-2480 (2022) doi:10.1111/febs.15857
  Schwertman P et al. Regulation of DNA double-strand break repair by ubiquitin and ubiquitin-like modifiers. Nat Rev Mol Cell Biol 17:379-94 (2016) doi:10.1038/nrm.2016.58
